Histidine Metabolism

Organism: Mycoplasma genitalium G37
Source: MgenCyc 16.0

Identifier: HISTIDINE_METABOLISM
Pathway class: Pathway

Steps:
1. ATP [c] + alpha-D-Ribose 5-phosphate [c] <=> AMP [c] + hydrogen ion [c] + 5-Phospho-alpha-D-ribose 1-diphosphate [c] (EC 2.7.6.1; PrsA)
   enzyme: phosphoribosylpyrophosphate synthetase, encoded by ribose-phosphate pyrophosphokinase (MG_058); located in c

Genes (1): ribose-phosphate pyrophosphokinase
